A KEGG ortholog group

[Functional classification]
KEGG Orthology (KO) > Brite Hierarchies > Protein families: genetic information processing > Ribosome biogenesis
KEGG Orthology (KO) > Brite Hierarchies > RNA family > Non-coding RNAs
Ribosome biogenesis > Related small nucleolar RNAs > Box C/D snoRNAs > SnoRNAs act as guides for 2'-O-ribose methylation
Non-coding RNAs > Small nucleolar RNA

Name of this ortholog: small nucleolar RNA SNR72
KEGG ortholog K14898
Symbol: SNR72

[Genes in model organisms]
Saccharomyces cerevisiae (budding yeast): SNR72
Arabidopsis thaliana (thale cress): AT2G43137, AT2G43138, AT2G43139, AT2G43141

[References]
Cavaille J and Bachellerie JP. SnoRNA-guided ribose methylation of rRNA: structural features of the guide RNA duplex influencing the extent of the reaction. Nucleic Acids Res 26:1576-87 (1998) PMID:9512526
